Organism: Bos taurus
Type: enzyme
General function: Involved in actin binding
Specific function: Involved in vitamin D transport and storage, scavenging of extracellular G-actin, enhancement of the chemotactic activity of C5 alpha for neutrophils in inflammation and macrophage activation.

## Associated metabolites
24,25-Dihydroxyvitamin D

Protein: Vitamin D-binding protein (gene GC, UniProt Q3MHN5, BMDBP02570)